Theory of tumor ecosystem
The theory of tumor ecosystem. Xueman Chen, et al. Cancer Commun (Lond). 2022 Jul;42(7):587-608. PMC9257988, F2

Intertwined interactions within the tumor ecosystem. The material and energy flow arising from tumor metabolism and intercellular communication (central) runs through the host macroenvironment, linking tumor microenvironment (upper) to distant organ niches (right), immune (bottom) as well as the nervous and the endocrine systems (left). Such tumor‐specific metabolic and other non‐metabolic hallmarks are intertwined to form a dual cause‐effect relationship that constitutes an evolving systemic onco‐sphere. Abbreviations: ATP, adenosine triphosphate; CXCL12, C‐X‐C motif chemokine ligand 12; CXCR4, C‐X‐C motif chemokine receptor4; IL‐6, interleukin‐6; IL‐8, interleukin‐8; MDSCs, myeloid‐derived suppressor cells; OXPHOS, oxidative phosphorylation; PPP, pentose phosphate pathway; ROS, reactive oxygen species; SNS, sympathetic nervous system; TCA, tricarboxylic acid; Treg, Regulatory T cells.
